NFKB and MAPK signaling pathway in intestinal barrier damage
New insights into the intestinal barrier through “gut-organ” axes and a glimpse of the microgravity’s effects on intestinal barrier. Hong-Yun Nie, et al. Front Physiol. 2024;15(NA). PMC11499591, F2

NF-κB and MAPK signaling pathway in intestinal barrier damage. PAPM, pathogen-associated molecular pattern; LPS, Lipopolysaccharides; TLR, Toll-like receptors; PLK1, Polo-like Kinase 1; ZO-1, zonula occluden-1

Candidate Homo sapiens genes, from OCR of the figure and alias matching: IL1A, IL1B, TLR1, TLR2, TLR3, TLR4, TLR5, TLR6, TLR7, TLR8, TLR9, TLR10, NFKB1, PLK1, MYLK, MYLK2, MYLK3, TNFSF13B, IRF6, MAPK1, MAPK3, MAPK11, MAPK12, MAPK13, MAPK14, MAPK8, MAPK9, MAPK10, CRK, AIMP2, GRAP2, AHSA1, POLDIP2, TNF, TJP1, CLDN7, MLC1
